SynGO synapse annotation of Napa
Organism: Mus musculus
Type: Gene Ontology causal activity model
Rationale: Double mutant mice of (i) hypomorph HYH (recessive missense mutation (M105I)in alpha-SNAP)a dn (ii) beta-SNAP KO show 25% reduced RRP size as determined by HSS stimulation without changes in evoked EPSC amplitudes or mEPSC amplitudes and frequencies. EPSC recovery after electrical discharge of the RRP by long 40 Hz and 100 Hz AP trains was slower in DKO neurons as compared to Ctrl cells. 8/12/2016 Pim - hypomorph HYH reduces the amount of aSNAP and is embryonically lethal - Syn.Tr. in hypomorph HYH aSNAP mouse is unaltered. - Syn.Tr. in bSNAP mouse is unaltered. - aSNAP and bSNAP are functionally interchangable (also shown in Fig 7) - In the Dmut mouse bSNAP is completely removed and aSNAP is present at reduced levels - The results in the Dmut mouse should be attributed to reduction of aSNAP. Experimental description: M&M: "βSNAP-KO **mice** were generated by homologous recombination in embryonic stem cells. In the βSNAP targeting vector, the first coding exon was replaced by a neomycin resistance cassette (Figure S4A). HYH **mice** were provided by Dr. C.A. Walsh (Boston, MA)"
Gene products: Napa

Annotated activities:
1. activity of Napa [PMID 21040848]
   part of: synaptic vesicle priming (occurs in glutamatergic synapse (part of hippocampal formation)) [PMID 21040848]